prolycopene isomerase
Rhea reaction RHEA:30971

Enzyme classification: EC 5.2.1.13, prolycopene isomerase
Equation: 7,7',9,9'-tetra-cis-lycopene = all-trans-lycopene
Left side:
- 7,7',9,9'-tetra-cis-lycopene: CHEBI:62466; formula C40H56, charge 0; SMILES CC(C)=CCC/C(C)=C/C=C\C(C)=C/C=C/C(C)=C/C=C/C=C(C)/C=C/C=C(C)\C=C/C=C(\C)CCC=C(C)C
Right side:
- all-trans-lycopene [lycopene]: CHEBI:15948; formula C40H56, charge 0; SMILES CC(C)=CCC/C(C)=C/C=C/C(C)=C/C=C/C(C)=C/C=C/C=C(C)/C=C/C=C(C)/C=C/C=C(\C)CCC=C(C)C
Reaction SMILES (left to right): CC(C)=CCC/C(C)=C/C=C\C(C)=C/C=C/C(C)=C/C=C/C=C(C)/C=C/C=C(C)\C=C/C=C(\C)CCC=C(C)C>>CC(C)=CCC/C(C)=C/C=C/C(C)=C/C=C/C(C)=C/C=C/C=C(C)/C=C/C=C(C)/C=C/C=C(\C)CCC=C(C)C
Status: approved, chemically balanced.
Cross-references: MetaCyc RXN-8042; KEGG R07512

Enzymes curated in Swiss-Prot (5 proteins, 4 organisms):
- Arabidopsis thaliana (Mouse-ear cress): CRTISO, Prolycopene isomerase, chloroplastic (Q9M9Y8; experimental; PMID:11884677)
- Solanum lycopersicum (Tomato) (Lycopersicon esculentum): CRTISO, Prolycopene isomerase, chloroplastic (Q8S4R4; experimental; PMID:11884678, PMID:15557094)
- Daucus carota (Wild carrot): CRTISO, Prolycopene isomerase, chloroplastic (Q2VEX9)
- Oncidium hybrid cultivar (Orchid): CRTISO2, Prolycopene isomerase 2, chloroplastic (Q52QW2); CRTISO1, Prolycopene isomerase 1, chloroplastic (Q52QW3)

Literature: PMID:11884678, PMID:20221689, PMID:21161331
